Pathway: FMN biosynthesis
Organism: Aspergillus niger (strain ATCC MYA-4892 / CBS 513.88 / FGSC A1513)

Class: Cofactor biosynthesis

Sub-pathway: FMN from riboflavin (ATP route)
Step 1 of 1: Riboflavin kinase, gene fmn1, UniProt A2QFH1, EC 2.7.1.26
  riboflavin + ATP = FMN + ADP + H(+) [RHEA:14357]
  Cofactors: Zn(2+), Mg(2+)
